Reaction: Phenol palmitic acid ACP + CoA = ACP + Phenol palmitic coenzyme A
Not balanced or not checked.
Compounds:
- Phenol palmitic acid ACP (MNXM5890; biggM:phdcaACP)
- CoA (MNXM727276; chebi:57287), C21H32N7O16P3S, charge -4, SMILES CC(C)(COP(=O)([O-])OP(=O)([O-])OC[C@H]1O[C@@H](N2C=NC3=C2N=CN=C3N)[C@H](O)[C@@H]1OP(=O)([O-])[O-])[C@@H](O)C(=O)NCCC(=O)NCCS
- ACP (MNXM740696; seedM:cpd11493)
- Phenol palmitic coenzyme A (MNXM92553; biggM:phdcacoa)

The same reaction in each source database:
- ModelSEED: ACP + phenol palmitic coenzyme A = CoA + 2 H+ + phenol palmitic acid ACP

Names: transacylase; PHDCATA

Source identifiers: ModelSEED rxn10653
MetaNetX MNXR145995
